4 reactions in ModelSEED biochemistry, ordered through shared intermediates.

1. rxn24610 | dimethylamine-corrinoid protein Co-methyltransferase | H+ + (CH3)2NH + MtbC-Proteins <=> Methanamine + Methylated-MtbC-Proteins | EC 2.1.1.249
2. rxn24611 | RXN-8101.c | CoM + Methylated-MtbC-Proteins <=> H+ + Methyl CoM + MtbC-Proteins | EC 2.1.1.247
3. rxn43513 | unnamed reaction | H+ + (CH3)2NH + MtbC-Proteins <=> Methanamine | EC 2.1.1.249
4. rxn43895 | unnamed reaction | CoM + Methylated-MtbC-Proteins <=> H+ + MtbC-Proteins | EC 2.1.1.247

The MetaCyc pathway above is methanogenesis from dimethylamine.
Classes: Anaerobic Respiration; ; Generation of Precursor Metabolite and Energy
Contained in: superpathway of methanogenesis; Methanogenesis